Reaction: D-Glucose 1-phosphate <-> alpha-D-Glucose 6-phosphate (SABIO-RK)

Rattus norvegicus: phosphoglucomutase (EC 5.4.2.2), Pgm1 (P38652). Source: Control of glucose utilization in working perfused rat heart (PMID 7929251).
  - D-Glucose 1-phosphate => alpha-D-Glucose 6-phosphate; tissue heart; rate law Michaelis-Menten; pH 7.2, 38 °C; Vmax 0.001933 ± 0.0002767 M s^-1, Km(D-Glucose 1-phosphate) 4.5e-05 M
  - alpha-D-Glucose 6-phosphate => D-Glucose 1-phosphate; tissue heart; rate law Michaelis-Menten; pH 7.2, 38 °C; Km(alpha-D-Glucose 6-phosphate) 0.00067 M, Vmax 0.00112 ± 5.25e-05 M s^-1
  - D-Glucose 1-phosphate => alpha-D-Glucose 6-phosphate; tissue heart; rate law Reversible Michaelis-Menten; pH 7.2, 38 °C; Km(alpha-D-Glucose 6-phosphate) 0.00067 M, Vmax 0.00112 ± 5.25e-05 M s^-1, Km(D-Glucose 1-phosphate) 4.5e-05 M, Vmax 0.001933 ± 0.0002767 M s^-1
Saccharomyces cerevisiae: phosphoglucomutase (EC 5.4.2.2).
  - D-Glucose 1-phosphate => alpha-D-Glucose 6-phosphate; rate law Random Bi Bi; pH 7.5, 25 °C; concentration(alpha-D-Glucose 1,6-bisphosphate) 3.6e-07 to 1e-05 M, Km(D-Glucose 1-phosphate) 4e-06 M, Vmax 0.002467 katal g^-1, concentration(D-Glucose 1-phosphate) 8e-06 to 0.0016 M, Km(alpha-D-Glucose 1,6-bisphosphate) 1.4e-07 M, unknown 4.1